# SLC6A15
Type: protein
Organism: Homo sapiens
Identifier: Q9H2J7
Protein name: Sodium-dependent neutral amino acid transporter B(0)AT2

Curated causal relations that act on it:
Loratadine (chemical) down-regulates the activity of SLC6A15 by chemical inhibition.
  Evidence (PMID 25318072; Homo sapiens, HEK-293 cell): Loratadine, a clinically used histamine H1 receptor antagonist, was identified as a selective inhibitor of B0AT2. Our studies provide thefirst chemical tool for B0AT2.